Arfgap1 (MGI:MGI:2183559)
GO-CAM causal activity model. Organism: Mus musculus.

Annotated activities:
- Arfgap1 has GTPase activator activity [PMID 22423108]
- Arfgap1 acts causally upstream of or within regulation of endocytosis [PMID 24792215]
- Arfgap1 has protein binding; input Lrrk2; occurs in brain [PMID 22423108]
Other statements:
- Arfgap1 (located in postsynaptic density) [PMID 17114649]
- Arfgap1 (located in synapse (part of brain)) [PMID 22423108]